SF3A1: innate immunity interactions
Curated in InnateDB. Organism: Homo sapiens.

- SUZ12 physically associates with SF3A1 (physical association). anti bait coimmunoprecipitation, epithelial cell, prostate gland, PMID 24457600